# EPHB1
Organism: Homo sapiens
Modification: phosphorylation
Protein name: Ephrin type-B receptor 1

Substrates and sites (the sources may list a subunit or partner of the modifying enzyme):
CASKIN1: Tyr296 [REACH, RLIMS-P, SIGNOR, Sparser; PMID 23181695]; Tyr336 [RLIMS-P, SIGNOR; PMID 23181695]
EPHB1: Tyr594 [HPRD, KEA, PhosphoSite, RLIMS-P, SIGNOR, phosphoELM; PMID 10669731, 17389395, 9430661, 12223469, 23181695]; Tyr928 [HPRD, KEA, PhosphoSite, SIGNOR; PMID 8798570, 12223469, 7731717]
GJB1: Tyr243 [PhosphoSite]
NRCAM: Tyr1276 [SIGNOR; PMID 24023801]
PXN: Tyr31 [KEA, REACH, Sparser; PMID 10823820, 11774284, 12408869, 15107421, 15572663, 15817476, 16254239, 7537852]; Tyr118 [KEA, REACH, Sparser; PMID 11774284, 15107421, 15572663, 15592455, 15817476, 16094384, 16254239, 7537852, 7615549]